Ortholog: unspecific peroxygenase
KEGG ortholog K21820
Symbol: APO1
EC: 1.11.2.1

Functional classification
- KEGG Orthology (KO) > Not Included in Pathway or Brite > Unclassified: metabolism > Enzymes with EC numbers
- Enzymes > 1. Oxidoreductases > 1.11  Acting on a peroxide as acceptor > 1.11.2  Peroxygenases > 1.11.2.1  unspecific peroxygenase

References
- Pecyna MJ et al. Molecular characterization of aromatic peroxygenase from Agrocybe aegerita. Appl Microbiol Biotechnol 84:885-97 (2009) doi:10.1007/s00253-009-2000-1
